L-valine biosynthesis in Actinobacillus succinogenes (strain ATCC 55618 / DSM 22257 / CCUG 43843 / 130Z)

Class: Amino-acid biosynthesis

Sub-pathway: L-valine from pyruvate
Step 2 of 4: Ketol-acid reductoisomerase (NADP(+)), gene ilvC (Asuc_0563), UniProt A6VLU1, EC 1.1.1.86
  (2R)-2,3-dihydroxy-3-methylbutanoate + NADP(+) = (2S)-2-acetolactate + NADPH + H(+) [RHEA:22068]
  (2R,3R)-2,3-dihydroxy-3-methylpentanoate + NADP(+) = (S)-2-ethyl-2-hydroxy-3-oxobutanoate + NADPH + H(+) [RHEA:13493]
  Cofactors: Mg(2+)
  Evidence for the pathway: by sequence model
Step 3 of 4: Dihydroxy-acid dehydratase, gene ilvD (Asuc_0415), UniProt A6VLE6, EC 4.2.1.9
  (2R)-2,3-dihydroxy-3-methylbutanoate => 3-methyl-2-oxobutanoate + H2O [RHEA:24809]
  (2R,3R)-2,3-dihydroxy-3-methylpentanoate => (S)-3-methyl-2-oxopentanoate + H2O [RHEA:27694]
  Cofactors: [2Fe-2S] cluster, Mg(2+)
  Evidence for the pathway: by sequence model
